Phosphoenolpyruvate carboxykinase [GTP], mitochondrial (gene PCK2, UniProt Q16822, HMDBP00890, locus 14q11.2); also called PEPCK-M, Phosphoenolpyruvate carboxylase

Organism: Homo sapiens
EC: 4.1.1.32, 2.7.11.-
Location: Mitochondrion
General function: Involved in phosphoenolpyruvate carboxykinase activity
Specific function: Catalyzes the conversion of oxaloacetate (OAA) to phosphoenolpyruvate (PEP), the rate-limiting step in the metabolic pathway that produces glucose from lactate and other precursors derived from the citric acid cycle (By similarity).
Domains: PEPCK (PF00821)

Reactions
reaction R00431 (experimental data)
reaction R00726 (experimental data)

Associated metabolites
Guanosine triphosphate; Manganese; Oxalacetic acid; Guanosine diphosphate; Phosphoenolpyruvic acid; Carbon dioxide; Inosine triphosphate; IDP

Pathways
Adipocytokine signaling pathway (map04920); Citrate cycle (TCA cycle) (map00020); gluconeogenesis; Glycolysis / Gluconeogenesis (map00010); Insulin signaling pathway (map04910); PI3K-Akt signaling pathway (map04151); PPAR signaling pathway (map03320); Proximal tubule bicarbonate reclamation (map04964); Pyruvate metabolism (map00620)

Gene Ontology
Biological process: small molecule metabolic process; gluconeogenesis; oxaloacetate metabolic process; response to glucocorticoid stimulus
Cellular component: mitochondrial matrix
Function: nucleotide binding; phosphoenolpyruvate carboxykinase activity; gtp binding; guanyl ribonucleotide binding; guanyl nucleotide binding; lyase activity; purine nucleotide binding; carboxy-lyase activity; carbon-carbon lyase activity; catalytic activity; binding
Molecular function: phosphoenolpyruvate carboxykinase (GTP) activity; phosphoenolpyruvate carboxykinase activity; GTP binding; metal ion binding
Process: small molecule metabolic process; alcohol metabolic process; monosaccharide metabolic process; metabolic process; hexose metabolic process; glucose metabolic process; gluconeogenesis

References
PMID 15489334, PMID 17525332, PMID 12508121, PMID 8645161, PMID 9657976